probable oxidoreductase (PA4621)

Organism: Pseudomonas aeruginosa PAO1
Location: Unknown
General function: oxidation-reduction process
Specific function: oxidoreductase activity

Gene Ontology
Function: oxidoreductase activity
Process: oxidation-reduction process